L-histidine biosynthesis in Photobacterium profundum (strain SS9)

Class: Amino-acid biosynthesis

Sub-pathway: L-histidine from 5-phospho-alpha-D-ribose 1-diphosphate
Step 1 of 9: ATP phosphoribosyltransferase, gene hisG (PBPRA1092), UniProt P62365, EC 2.4.2.17
  1-(5-phospho-beta-D-ribosyl)-ATP + diphosphate = 5-phospho-alpha-D-ribose 1-diphosphate + ATP [RHEA:18473]
  Cofactors: Mg(2+)
  Regulation: Feedback inhibited by histidine.
  Location: Cytoplasm
Step 2 of 9: Histidine biosynthesis bifunctional protein HisIE, gene hisI (PBPRA1085), UniProt P62349, EC 3.5.4.19, 3.6.1.31
  1-(5-phospho-beta-D-ribosyl)-ATP + H2O = 1-(5-phospho-beta-D-ribosyl)-5'-AMP + diphosphate + H(+) [RHEA:22828]
  1-(5-phospho-beta-D-ribosyl)-5'-AMP + H2O = 1-(5-phospho-beta-D-ribosyl)-5-[(5-phospho-beta-D-ribosylamino)methylideneamino]imidazole-4-carboxamide [RHEA:20049]
  Location: Cytoplasm
  Evidence for the pathway: by sequence model
Step 3 of 9: Histidine biosynthesis bifunctional protein HisIE, gene hisI (PBPRA1085), UniProt P62349, EC 3.5.4.19, 3.6.1.31
  1-(5-phospho-beta-D-ribosyl)-ATP + H2O = 1-(5-phospho-beta-D-ribosyl)-5'-AMP + diphosphate + H(+) [RHEA:22828]
  1-(5-phospho-beta-D-ribosyl)-5'-AMP + H2O = 1-(5-phospho-beta-D-ribosyl)-5-[(5-phospho-beta-D-ribosylamino)methylideneamino]imidazole-4-carboxamide [RHEA:20049]
  Location: Cytoplasm
  Evidence for the pathway: by sequence model
Step 4 of 9: 1-(5-phosphoribosyl)-5-[(5-phosphoribosylamino)methylideneamino] imidazole-4-carboxamide isomerase, gene hisA (PBPRA1087), UniProt P62355, EC 5.3.1.16
  1-(5-phospho-beta-D-ribosyl)-5-[(5-phospho-beta-D-ribosylamino)methylideneamino]imidazole-4-carboxamide = 5-[(5-phospho-1-deoxy-D-ribulos-1-ylimino)methylamino]-1-(5-phospho-beta-D-ribosyl)imidazole-4-carboxamide [RHEA:15469]
  Location: Cytoplasm
Step 5 of 9: Imidazole glycerol phosphate synthase subunit HisF, gene hisF (PBPRA1086), UniProt P62452, EC 4.3.2.10
  5-[(5-phospho-1-deoxy-D-ribulos-1-ylimino)methylamino]-1-(5-phospho-beta-D-ribosyl)imidazole-4-carboxamide + L-glutamine = D-erythro-1-(imidazol-4-yl)glycerol 3-phosphate + 5-amino-1-(5-phospho-beta-D-ribosyl)imidazole-4-carboxamide + L-glutamate + H(+) [RHEA:24793]
  Location: Cytoplasm
  Evidence for the pathway: by sequence model
Step 5 of 9: Imidazole glycerol phosphate synthase subunit HisH, gene hisH (PBPRA1088), UniProt P62448, EC 4.3.2.10, 3.5.1.2
  5-[(5-phospho-1-deoxy-D-ribulos-1-ylimino)methylamino]-1-(5-phospho-beta-D-ribosyl)imidazole-4-carboxamide + L-glutamine = D-erythro-1-(imidazol-4-yl)glycerol 3-phosphate + 5-amino-1-(5-phospho-beta-D-ribosyl)imidazole-4-carboxamide + L-glutamate + H(+) [RHEA:24793]
  L-glutamine + H2O = L-glutamate + NH4(+) [RHEA:15889]
  Location: Cytoplasm
  Function: IGPS catalyzes the conversion of PRFAR and glutamine to IGP, AICAR and glutamate. The HisH subunit catalyzes the hydrolysis of glutamine to glutamate and ammonia as part of the synthesis of IGP and AICAR. The resulting ammonia molecule is channeled to the active site of HisF.
  Evidence for the pathway: by sequence model
Step 6 of 9: Histidine biosynthesis bifunctional protein HisB, gene hisB (PBPRA1089), UniProt P62455, EC 3.1.3.15, 4.2.1.19
  D-erythro-1-(imidazol-4-yl)glycerol 3-phosphate = 3-(imidazol-4-yl)-2-oxopropyl phosphate + H2O [RHEA:11040]
  L-histidinol phosphate + H2O = L-histidinol + phosphate [RHEA:14465]
  Cofactors: Mg(2+), Zn(2+)
  Location: Cytoplasm
  Evidence for the pathway: by sequence model
Step 7 of 9: Histidinol-phosphate aminotransferase, gene hisC (PBPRA1090), UniProt Q6LT75, EC 2.6.1.9
  L-histidinol phosphate + 2-oxoglutarate = 3-(imidazol-4-yl)-2-oxopropyl phosphate + L-glutamate [RHEA:23744]
  Cofactors: pyridoxal 5'-phosphate
  Evidence for the pathway: by sequence model
Step 8 of 9: Histidine biosynthesis bifunctional protein HisB, gene hisB (PBPRA1089), UniProt P62455, EC 3.1.3.15, 4.2.1.19
  D-erythro-1-(imidazol-4-yl)glycerol 3-phosphate = 3-(imidazol-4-yl)-2-oxopropyl phosphate + H2O [RHEA:11040]
  L-histidinol phosphate + H2O = L-histidinol + phosphate [RHEA:14465]
  Cofactors: Mg(2+), Zn(2+)
  Location: Cytoplasm
  Evidence for the pathway: by sequence model
Step 9 of 9: Histidinol dehydrogenase, gene hisD (PBPRA1091), UniProt P62459, EC 1.1.1.23
  L-histidinol + 2 NAD(+) + H2O = L-histidine + 2 NADH + 3 H(+) [RHEA:20641]
  Cofactors: Zn(2+)
  Evidence for the pathway: by sequence model
